MNXR206301: reaction in the MetaNetX namespace

Reaction: 2-Linoleoylglycerophosphoethanolamine + R total 2 position = 1,2-distearoylphosphatidylethanolamine + H2O
Not balanced or not checked.

The same reaction in each source database:
- VMH PE2LINL_HSPLA2: Water + phosphatidylethanolamine => h + R total 2 position + 2-Linoleoylglycerophosphoethanolamine
